Causal activity model. Organism: Mus musculus.

1. molecular adaptor activity, enabled by Letmd1 [PMID 34910916]
   input: Smarca4 [PMID 34910916]
   occurs in: nucleus (part of brown adipocyte) [PMID 34910916]
   part of: positive regulation of cold-induced thermogenesis [PMID 34910916]
   directly positively regulates (+) step 2 (Smarca4 ATP-dependent chromatin remodeler activity) [PMID 34910916]
2. ATP-dependent chromatin remodeler activity, enabled by Smarca4 [PMID 34910916]
   occurs in: nucleus (part of brown adipocyte) [PMID 34910916]
   part of: transcription initiation-coupled chromatin remodeling (part of positive regulation of cold-induced thermogenesis) [PMID 34910916]

Gene products: Letmd1, Smarca4

Model: Positive regulation of cold-induced thermogenesis in brown adipose tissue by LETMD1. (Mouse)